cyclooctat-9-en-5,7-diol (cpd34092) in ModelSEED biochemistry

formula C20H34O2, charge 0, mass 306.487; SMILES CC(C)[C@H]1CC[C@]2(C)C[C@H]3[C@@H]([C@H](O)C[C@H]3C)[C@@](C)(O)C/C=C/12; InChIKey PAGWWOOUBKDVRF-NNLKJMRESA-N

Synonyms: (1R,3R,3aS,4S,6Z,7R,9aR,10aR)-7-isopropyl-1,4,9a-trimethyl-1,2,3,3a,4,5,7,8,9,9a,10,10a-dodecahydrodicyclopenta[a,d][8]annulene-3,4-diol; cyclooctat-9-ene-5,7-diol

MetaCyc CPD-16668; ChEBI 141020

Formed in:
- O2 + Donor-H2 + cyclooctat-9-en-7-ol <=> H2O + Acceptor + cyclooctat-9-en-5,7-diol (rxn46013, EC 1.14.99.61)
- O2 + 2 H+ + Donor-H2 + cyclooctat-9-en-7-ol <=> H2O + Sulfur-Acceptors + cyclooctat-9-en-5,7-diol (rxn54167)
Consumed in:
- O2 + Donor-H2 + cyclooctat-9-en-5,7-diol <=> H2O + Acceptor + cyclooctatin (rxn47139, EC 1.14.99.62)
- O2 + 2 H+ + Donor-H2 + cyclooctat-9-en-5,7-diol <=> H2O + Sulfur-Acceptors + cyclooctatin (rxn54168)